Target: MTPN
Organism: Homo sapiens
Identifier: P58546
Protein name: Myotrophin

Regulation collected from pathway and interaction resources:
- hsa-miR-375-3p targets the mRNA of MTPN [ncRDeathDB; PMID 20224724]
- hsa-miR-885-5p targets the mRNA of MTPN [miRTarBase; PMID 34170484]
- Binding partners, no direction known: CAPZB [HINT, HPRD; PMID 33961781, 35271311, 12488317]; MAPK1 [SPIKE; PMID 20936779]

Intercellular roles and location: intracellular